Invadopodia formation

Organism: Homo sapiens
Source: Reactome R-HSA-8941237

Podosomes and invadopodia are actin-based dynamic protrusions of the plasma membrane of metazoan cells that represent sites of attachment to and degradation of the extracellular matrix (Linder & Kopp 2005, Murphy & Courtneidge 2011). They are characteristically composed of an actin-rich core surrounded by adhesion and scaffolding proteins. Current convention is to use the term podosome for the structures found in normal cells (such as monocytic cells, endothelial cells and smooth muscle cells) and in Src-transformed fibroblasts, and invadopodium for the structures found in cancer cells. The maturation process for podosomes and invadopodia involves the recruitment and activation of multiple pericellular proteases, which facilitates ECM degradation (Artym et al. 2006).
PMID: 16540652, 18337078, 15890982, 21697900, 24206842

Parent pathway: Extracellular matrix organization

Steps:

Step 1. SH3PXD2A binds ADAM12,ADAM15,ADAM19
Reaction: ADAM12,ADAM15,ADAM19 + SH3PXD2A:PI(3,4)P2 -> SH3PXD2A:PI(3,4)P2:ADAM12,ADAM15,ADAM19
Location: plasma membrane
SH3PXD2A (TKS5, FISH) was discovered as an adaptor protein and Src substrate (Lock et al. 1998). It is essential for invadopodia and podosome formation in many different cell types. It is not required for precursor initiation but is needed for precursor stabilization (Sharma et al. 2013). It contains a phox homology (PX) domain that binds the membrane phosphoinositides PI3P and PI(3,4)P2 (Abram et al. 2003) In Src-transformed NIH 3T3 cells, TKS5 and PI(3,4)P2 localize to podosomes via a GRB2-dependent mechanism (Oikawa et al. 2008).
TKS5 directly binds to the ADAM family proteases 12, 15, and 19 (Abram et al. 2003), N-WASP, dynamin-2, and Grb2 (Oikawa et al. 2008) and NCK1 and 2 (Styli et al. 2009). In vivo, decreased Tks5 expression correlates with reductions in tumor growth, metastasis, and angiogenesis (Blouw et al. 2008).
Where:
  ADAM12,ADAM15,ADAM19 = any of ADAM12, ADAM15, ADAM19
  SH3PXD2A:PI(3,4)P2 = complex of PI(3,4)P2, SH3PXD2A
  PI(3,4)P2 = 1-phosphatidyl-1D-myo-inositol 3,4-bisphosphate
  SH3PXD2A:PI(3,4)P2:ADAM12,ADAM15,ADAM19 = complex of ADAM12,ADAM15,ADAM19, SH3PXD2A:PI(3,4)P2
PMID: 18606851, 19596797, 9687503, 18417249, 12615925

Genes (4): ADAM12, ADAM15, ADAM19, SH3PXD2A